Candidate Homo sapiens genes, from OCR of the figure and alias matching: AKT2, MAPK9, MAPK14, MAPK11, PLCG2, MAPK12, MAPK10, AKT1, PLCZ1, MAPK8, MAPK3, PLCG1, PLCD1, PLCD4, PLCB2, AKT3, MAPK1, PLCE1, MAPK13, PLCB4, PLCD3, PLCB3, PLCB1

Caption: Schematic of rPMT signaling pathways in cardiomyocytes. rPMT induces sustained Gαq activation, which stimulates nPKC isoforms; nPKC stimulates ERK (and to a lesser extent JNK and p38-MAPK) and negatively regulates the Akt survival pathway.
Paper: Dual Actions of the Gαq Agonist Pasteurella multocida Toxin to Promote Cardiomyocyte Hypertrophy and Enhance Apoptosis Susceptibility. Abdelkarim Sabri, et al. Circ Res. ;90(8):850-857. PMC1866365, Figure 8
Pathway figure: RPMT signaling pathways in cardiomyocytes
